Curated chemical-gene interactions, Comparative Toxicogenomics Database
Organism: organism not stated

Interactions in context:
- CYP27A1 protein affects the metabolism of the compound (PMID 15816500)
- CYP27A1 protein results in increased hydroxylation of the compound (PMID 26704532)
- CYP27B1 protein affects the metabolism of the compound (PMID 15816500)
- CYP2R1 protein results in increased hydroxylation of the compound (PMID 26704532)
- the compound inhibits the reaction [Lipopolysaccharides results in increased expression of IL1B] (PMID 28430709)
- the compound inhibits the reaction [Guanidine promotes the reaction [SOD1 protein mutant form binds to SOD1 protein mutant form]] (PMID 27556028)
- the compound inhibits the reaction [Lipopolysaccharides results in increased expression of TLR4] (PMID 28430709)
- the compound inhibits the reaction [Lipopolysaccharides results in increased expression of TNF] (PMID 28430709)
- the compound analog binds to and affects the activity of VDR protein (PMID 16055325)
- the compound analog binds to and results in increased activity of VDR protein (PMID 15988762)
- the compound binds to and affects the activity of VDR protein (PMID 16055325)
- the compound inhibits the reaction [Lipopolysaccharides results in increased expression of VEGFA] (PMID 28430709)

Effects on cell and tissue processes:
- the compound inhibits the reaction [Guanidine promotes the reaction [[SOD1 protein mutant form binds to SOD1 protein mutant form] which results in increased protein homooligomerization]] (PMID 27556028)

Compound: Cholecalciferol (MeSH D002762)
